A lipid-related gene of Drosophila melanogaster (LIPID MAPS Proteome Database).

KEGG pathways: Circadian rhythm - fly
Reactome pathways: BMAL1:CLOCK,NPAS2 activates circadian gene expression; Circadian Clock
GO function: DNA binding (IPI); protein homodimerization activity (ISS); RNA polymerase II core promoter proximal region sequence-specific DNA binding transcription factor activity involved in positive regulation of transcription (IDA); sequence-specific DNA binding (IEA); sequence-specific DNA binding transcription factor activity (TAS)
GO process: circadian rhythm (IDA); DNA endoreduplication (IMP); growth (IMP); mitotic nuclear division (IMP); positive regulation of transcription from RNA polymerase II promoter (IDA); regulation of lipid metabolic process (IMP); response to nutrient (IMP); transcription, DNA-templated (TAS)
GO component: nucleus (IDA)
Domains: Basic-leucine zipper domain

Name of this entry: Pdp1, PAR-domain protein 1 (Drosophila melanogaster).